pho (ZFIN:ZDB-GENE-030131-5935)
Organism: Danio rerio
Type: Gene Ontology causal activity model

Annotated activities:
- pho acts causally upstream of or within neuromast hair cell differentiation involved in neuromast regeneration [mutant phenotype: PMID 19381250]